Compound: Maculosin
KEGG compound C10605
Also called: Cyclo(L-Pro-L-Tyr)

[Properties]
  Formula: C14H16N2O3
  Exact mass: 260.1161
  Mol weight: 260.29

[Cross-references]
  CAS: 4549-02-4
  PubChem: 12788
  KNApSAcK: C00002350 C00030074
  PDB-CCD: TYP[PDBj]
  NIKKAJI: J92.068A
